(3R)-3-Hydroxy-2,3-dihydrotabersonine
KEGG compound C21682

Properties:
- Formula: C21H26N2O3
- Exact mass: 354.1943
- Mol weight: 354.44

Reactions:
- (3R)-3-Hydroxy-2,3-dihydrotabersonine + Acceptor <=> (3R)-3-Hydroxy-1,2-didehydro-2,3-dihydrotabersonine + Reduced acceptor (R11802, EC 1.1.99.41)

Pathways:
- Indole alkaloid biosynthesis (map00901)
- Biosynthesis of secondary metabolites (map01110)

Cross-references:
- PubChem: 350078259
